# CCL20
Type: peptide

Targets:
CCR6 [CCR6] (agonist, full agonist; pIC50 7.9-8.5; human; PMID 9169459, 9294137, 12081481)
CXCR3 [CXCR3] (agonist, full agonist; pKi 6.8; human; PMID 9660793)